KLHL42: pathway-derived functional interactions
Reactome functional interaction network. Organism: Homo sapiens.

- KLHL42 is acted on by [catalysis] COPS2, COPS3, COPS4, COPS5, COPS6, COPS7A, COPS7B, COPS8, GPS1.
- KLHL42 is functionally linked, without direction, to [same complex, shared input] CAND1, CCDC22, COMMD1, NEDD8, UBE2M.
- KLHL42 is functionally linked, without direction, to [same complex] CUL3, RBX1.